Relations of Homo sapiens CDC14B in Comparative Toxicogenomics Database, through Pathway Commons
Pathway Commons computed the links between genes from records about chemicals. Many just mean that two genes share a chemical or a treatment in the cited papers.

CDC14B has its expression controlled by NOG [PMID 27188386]; PSME4 [PMID 32368861].
CDC14B has its state changed by AQP7 [PMID 11972053, 32406909]; AQP9 [PMID 11972053, 19341753, 32406909]; AS3MT [PMID 28537708, 32406909]; CTSL [PMID 23968587, 32406909]; GSTO1 [PMID 16930657, 32406909]; PNP [PMID 12928150, 19248796, 32406909]; SLCO1B1 [PMID 16479312, 32406909].
CDC14B is affected by 17beta-estradiol [PMID 17404688, 20660070]; 17beta-hydroxy-5alpha-androstan-3-one [PMID 29581250]; 2,3,7,8-tetrachlorodibenzodioxine [PMID 20106945, 21570461, 21632981, 22298810, 22574217]; 3,3',4,4',5-pentachlorobiphenyl [PMID 19692669]; 4,4'-sulfonyldiphenol [PMID 31601247]; Arsenic [PMID 25304211]; CH-223191 [PMID 28655636]; Copper [PMID 30911355]; Delta(9)-tetrahydrocannabinol [PMID 16597638]; FR900359 [PMID 37730182]; GW 3965 [PMID 31437187]; Selenium [PMID 19244175]; Vitamin E [PMID 19244175]; aflatoxin B1 [PMID 27153756, 30157460]; all-trans-retinoic acid [PMID 33167477]; aristolochic acid A [PMID 33212167]; arsenite(3-) [PMID 32406909]; atrazine [PMID 22378314, 25929836]; benzo[a]pyrene [PMID 20106945, 22228805, 30157460, 32234424]; benzo[a]pyrene diol epoxide I [PMID 19150397]; butanal [PMID 26079696]; cadmium dichloride [PMID 26472689]; chelator [PMID 30911355]; coumestrol [PMID 19167446]; curcumin [PMID 17198877].
CDC14B is affected by cyclosporin A [PMID 21632981, 25562108]; disodium selenite [PMID 18175754]; dorsomorphin [PMID 27188386]; doxorubicin [PMID 29803840]; isotretinoin [PMID 20436886]; leflunomide [PMID 28988120]; melphalan [PMID 22363485]; menadione [PMID 20044591]; mercury dibromide [PMID 27188386]; methotrexate [PMID 24449571]; methylmercury chloride [PMID 28001369]; p-chloromercuribenzoic acid [PMID 27188386]; paclitaxel [PMID 18058816]; paracetamol [PMID 19420014, 29067470, 33387578]; perfluorooctanoic acid [PMID 36326898]; phenylmercury acetate [PMID 27188386]; progesterone [PMID 17404688, 20660070]; silicon dioxide [PMID 25351596, 25895662]; trichostatin A [PMID 24935251]; valproic acid [PMID 17963808, 25064622, 25979313, 27188386, 28001369].
CDC14B is in a complex with G3BP1.